Type: protein
Organism: Homo sapiens

Targets:
1. [this protein] down-regulates the activity of ABCB1 by dephosphorylation at Ser667, Ser671, Ser661. PMID 24333728
2. [this protein] down-regulates the activity of CDC37 by dephosphorylation at Ser13. PMID 18922470
3. [this protein] down-regulates the activity of CILK1 by dephosphorylation at Thr157. PMID 16954377
4. [this protein] down-regulates the activity of MAP3K5 by dephosphorylation at Thr838, Thr842. PMID 11689443
5. [this protein] down-regulates the activity of NR3C1 by dephosphorylation at Ser211. PMID 19586900
6. [this protein] down-regulates the activity of RAF1 by dephosphorylation at Ser338. PMID 16892053

Regulator: PPP5C
Identifier: P53041
Protein name: Serine/threonine-protein phosphatase 5